A KEGG ortholog group

[Reactions catalysed]
- Protein lysine + S-Adenosyl-L-methionine <=> Protein N6-methyl-L-lysine + S-Adenosyl-L-homocysteine (R03875)
- S-Adenosyl-L-methionine + Protein N6-methyl-L-lysine <=> S-Adenosyl-L-homocysteine + Protein N6,N6-dimethyl-L-lysine (R04866)
- S-Adenosyl-L-methionine + Protein N6,N6-dimethyl-L-lysine <=> S-Adenosyl-L-homocysteine + Protein N6,N6,N6-trimethyl-L-lysine (R04867)

[Pathways]
- Lysine degradation (map00310)
- Metabolic pathways (map01100)

[Functional classification]
- KEGG Orthology (KO) > Brite Hierarchies > Protein families: genetic information processing > Transcription factors
- KEGG Orthology (KO) > Brite Hierarchies > Protein families: genetic information processing > Chromosome and associated proteins
- Enzymes > 2. Transferases > 2.1  Transferring one-carbon groups > 2.1.1  Methyltransferases > 2.1.1.355  [histone H3]-lysine9 N-trimethyltransferase
- Transcription factors > Eukaryotic type > Zinc finger > Cys2His2 PRDM
- Chromosome and associated proteins > Eukaryotic type > Histone modification proteins > HMTs (histone methyltransferases) > HKMTs (histone lysine methyltransferases)

Name of this ortholog: [histone H3]-lysine9 N-trimethyltransferase PRDM2
KEGG ortholog K11432
Symbol: PRDM2, RIZ
EC: 2.1.1.355

[Genes in model organisms]
- Homo sapiens (human): PRDM2
- Mus musculus (house mouse): Prdm2
- Rattus norvegicus (rat): Prdm2
- Danio rerio (zebrafish): prdm2a, prdm2b

[Cross-references]
- GO: 0046974

[References]
- Kim KC et al. Inactivation of a histone methyltransferase by mutations in human cancers. Cancer Res 63:7619-23 (2003)
